# Metabolism and Physiological Effects of N-Acetyl-3-Methylhistidine (SMP0126795, PW128399)

Organism: Homo sapiens
Category: Metabolite Pathway / Metabolic

## Summary
N-Acetyl-3-methylhistidine, an N-acetyl-L-amino acid, belongs to the class of organic compounds known as histidine and derivatives. Histidine and derivatives are compounds containing histidine or a derivative thereof resulting from a reaction of histidine at the amino group or the carboxy group, or from the replacement of any hydrogen of glycine by a heteroatom. N-Acetyl-3-methylhistidine is an acetylated derivative of 3-methylhistidine and a very strong basic compound (based on its pKa). N-Acetyl-3-methylhistidine has been found to be associated with prostate cancer. Higher circulating levels of five of these N-acetylated amino acids, namely, N-δ-acetylornithine, N-acetyl-1-methylhistidine, N-acetyl-3-methylhistidine, N-acetylhistidine, and N2,N5-diacetylornithine, were associated with kidney failure. The NAT8 gene has been associated with 14 N-acetylated amino acids, including N-Acetyl-3-methylhistidine.

## Proteins
Methyltransferase

## Genes in the diagram
NAT8

## Compounds and other labels in the diagram
3-Methylhistidine; Acetyl-CoA; Coenzyme A; Hydrogen; L-Histidine; Protein; S-Adenosylhomocysteine; S-Adenosylmethionine

## References
PMID 26317986, PMID 34986597, PMID 28423352, PMID 30753252, PMID 33380473